The proposed signaling pathway of Tat-induced upregulation of P-gp expression in human brain endothelial cells
Intact lipid rafts regulate HIV-1 Tat protein-induced activation of the Rho signaling and upregulation of P-glycoprotein in brain endothelial cells. Yu Zhong, et al. J Cereb Blood Flow Metab. 2010 Mar;30(3):522-533. PMC2949153, F7

The proposed signaling pathway of Tat-induced upregulation of P-gp expression in human brain endothelial cells. The HIV-1 protein Tat, acting via intact lipid rafts, activates RhoA and ROCK kinases, leading to inhibition of MLCP (via phosphorylation of MYPT-1) and increased phosphorylation of MLC. This study provides novel evidence that these events are involved in the regulation of P-gp expression.

Automatic matches of the figure's words to Homo sapiens gene names (unchecked): ARHGEF2, SLC2A4RG, RHOA, MTG1, C3, RASA1, RGS6, PPP1R12A, ROCK1, ROCK2, MLC1
